A pathway in Bos taurus.

Interactions (the order is not curated; it follows the arrows of the diagram):
1. WNT -> Frizzled
2. Frizzled -> (APC, AXIN1, CTNNB1)
3. (APC, AXIN1, CTNNB1) -> vesicle
4. (TGFB1, TGFB2, TGFB3) -> (TGFBR1, TGFBR2, TGFBR3)
5. (TGFBR1, TGFBR2, TGFBR3) -> (SMAD4, SMAD2, SMAD3)
6. (SMAD4, SMAD2, SMAD3) -> vesicle
7. HGF -> C-MET
8. C-MET -> (HRAS, NRAS, KRAS)
9. (HRAS, NRAS, KRAS) -> RAF1
10. RAF1 -> MAPK
11. MAPK -> vesicle
12. RTK ligand -> RTK
13. RTK -> PIK3R5
14. PIK3R5 -> AKT1
15. AKT1 -> vesicle
16. vesicle -> EGFRvIII; Exosome; Mutant KRAS (WNT3A, WNT5A, ERBB2, EGFR, MFGE8, TSPAN8, DKK4, TGFA, TGFB1, PROM1, AKT1 {P}, MTOR {P})

Genes and proteins (30): SMAD4, SMAD2, SMAD3, WNT3A, WNT5A, ERBB2, EGFR, MFGE8, TSPAN8, DKK4, TGFA, TGFB1, PROM1, AKT1, MTOR, HGF, MET, PIK3R5, HRAS, NRAS, KRAS, RAF1, TGFBR1, TGFBR2, TGFBR3, TGFB2, TGFB3, APC, AXIN1, CTNNB1

This is the pathway: Extracellular vesicle-mediated signaling in recipient cells
Organism: Bos taurus. WikiPathways WP3161.
This pathway was inferred from Homo sapiens pathway WP2870 with a 88.0% conversion rate.
Classified as: cancer; nervous system disease; signaling pathway

Protein sorting during formation of multivesicular bodies results in packaging of key molecules in exosomes. Exosomes bound-signaling ligands once released from host cells interacts with the receptors on the recipient cells to induce downstream signaling cascades pivotal in the initiation and progression of cancer. This horizontal transfer of proteomic content of exosomes can mediate signaling pathways including Wnt, PI3K and TGF-beta in recipient cells.

Diagram labels: Host cell; Multivesicular bodies; Packaging of proteins; Recipient cell; Exosome mediated signal transduction
References:
- Gangoda L et al. (2014) Extracellular vesicles including exosomes are mediators of signal transduction: Are they protective or pathogenic? Proteomics. PMID 25307053